Reaction catalysed:
- Release of an N-terminal amino acid, Xaa-|-Yaa-, in which Xaa is preferably Leu, but may be other amino acids including Pro although not Arg or Lys, and Yaa may be Pro. Amino acid amides and methyl esters are also readily hydrolyzed, but rates on arylamides are exceedingly low
Cofactors recorded on its proteins: Mn(2+) (431), Zn(2+) (16), Mg(2+) (2)

Swiss-Prot proteins (442 in 433 organisms):
- Acaryochloris marina (strain MBIC 11017): pepA (B0CCF6)
- Acidithiobacillus ferrooxidans (strain ATCC 23270 / DSM 14882 / CIP 104768 / NCIMB 8455) (Ferrobacillus ferrooxidans (strain ATCC 23270)): pepA (B7J5I9)
- Acidithiobacillus ferrooxidans (strain ATCC 53993 / BNL-5-31) (Leptospirillum ferrooxidans (ATCC 53993)): pepA (B5EKZ2)
- Acidobacterium capsulatum (strain ATCC 51196 / DSM 11244 / BCRC 80197 / JCM 7670 / NBRC 15755 / NCIMB 13165 / 161): pepA (C1F4B7)
- Acidovorax ebreus (strain TPSY) (Diaphorobacter sp. (strain TPSY)): pepA (B9MJ44)
- Acidovorax sp. (strain JS42): pepA (A1W776)
- Acinetobacter baumannii (strain AB0057): pepA (B7I309)
- Acinetobacter baumannii (strain AB307-0294): pepA (B7H1P9)
- Acinetobacter baumannii (strain ACICU): pepA (B2I1U0)
- Acinetobacter baumannii (strain ATCC 17978 / DSM 105126 / CIP 53.77 / LMG 1025 / NCDC KC755 / 5377): pepA (A3M1A8)
- Acinetobacter baumannii (strain AYE): pepA (B0VDC8)
- Acinetobacter baumannii (strain SDF): pepA (B0VMG3)
- Acinetobacter baylyi (strain ATCC 33305 / BD413 / ADP1): pepA (Q6FFD8)
- Actinobacillus pleuropneumoniae serotype 3 (strain JL03): pepA (B0BQ37)
- Actinobacillus pleuropneumoniae serotype 5b (strain L20): pepA (A3N1A7)
- Actinobacillus pleuropneumoniae serotype 7 (strain AP76): pepA (B3GXY6)
- Actinobacillus succinogenes (strain ATCC 55618 / DSM 22257 / CCUG 43843 / 130Z): pepA (A6VMX3)
- Aeromonas hydrophila subsp. hydrophila (strain ATCC 7966 / DSM 30187 / BCRC 13018 / CCUG 14551 / JCM 1027 / KCTC 2358 / NCIMB 9240 / NCTC 8049): pepA (A0KPF3)
- Aeromonas salmonicida (strain A449): pepA (A4SSA7)
- Aeropyrum pernix (strain ATCC 700893 / DSM 11879 / JCM 9820 / NBRC 100138 / K1): pepA (Q9Y935)
- Afipia carboxidovorans (strain ATCC 49405 / DSM 1227 / KCTC 32145 / OM5) (Oligotropha carboxidovorans): pepA (B6JGL8)
- Agrobacterium fabrum (strain C58 / ATCC 33970) (Agrobacterium tumefaciens (strain C58)): pepA (Q8UGC8)
- Albidiferax ferrireducens (strain ATCC BAA-621 / DSM 15236 / T118) (Rhodoferax ferrireducens): pepA (Q21WL3)
- Alcanivorax borkumensis (strain ATCC 700651 / DSM 11573 / NCIMB 13689 / SK2): pepA (Q0VSA5)
- Aliivibrio fischeri (strain ATCC 700601 / ES114) (Vibrio fischeri): pepA (Q5E7T8)
- Aliivibrio fischeri (strain MJ11) (Vibrio fischeri): pepA (B5F9Q6)
- Aliivibrio salmonicida (strain LFI1238) (Vibrio salmonicida (strain LFI1238)): pepA (B6EMT2)
- Alkalilimnicola ehrlichii (strain ATCC BAA-1101 / DSM 17681 / MLHE-1): pepA (Q0AB75)
- Alkaliphilus metalliredigens (strain QYMF): pepA (A6TWW9)
- Alkaliphilus oremlandii (strain OhILAs) (Clostridium oremlandii (strain OhILAs)): pepA (A8ML24)
- Aquifex aeolicus (strain VF5): pepA (O67868)
- Arabidopsis thaliana (Mouse-ear cress): LAP1 (P30184), LAP2 (Q944P7), LAP3 (Q8RX72)
- Aromatoleum aromaticum (strain DSM 19018 / LMG 30748 / EbN1) (Azoarcus sp. (strain EbN1)): pepA (Q5NXM1)
- Azoarcus olearius: pepA (A1K9L5)
- Azotobacter vinelandii (strain DJ / ATCC BAA-1303): pepA (C1DPG2)
- Bacillus anthracis: pepA (Q81XS5)
- Bacillus anthracis (strain A0248): pepA (C3PDF7)
- Bacillus anthracis (strain CDC 684 / NRRL 3495): pepA (C3LC57)
- Bacillus cereus (strain 03BB102): pepA (C1EX85)
- Bacillus cereus (strain AH187): pepA (B7HUR5)
- Bacillus cereus (strain AH820): pepA (B7JDH9)
- Bacillus cereus (strain ATCC 10987 / NRS 248): pepA (Q72YG1)
- Bacillus cereus (strain ATCC 14579 / DSM 31 / CCUG 7414 / JCM 2152 / NBRC 15305 / NCIMB 9373 / NCTC 2599 / NRRL B-3711): pepA (Q816E3)
- Bacillus cereus (strain B4264): pepA (B7HBG1)
- Bacillus cereus (strain G9842): pepA (B7IMU0)
- Bacillus cereus (strain Q1): pepA (B9J3C5)
- Bacillus cereus (strain ZK / E33L): pepA (Q632E1)
- Bacillus cytotoxicus (strain DSM 22905 / CIP 110041 / 391-98 / NVH 391-98): pepA (A7GUC8)
- Bacillus licheniformis (strain ATCC 14580 / DSM 13 / JCM 2505 / CCUG 7422 / NBRC 12200 / NCIMB 9375 / NCTC 10341 / NRRL NRS-1264 / Gibson 46): pepA (Q65FE6)
- Bacillus mycoides (strain KBAB4) (Bacillus weihenstephanensis): pepA (A9VMY8)
- Bacillus pumilus (strain SAFR-032): pepA (A8FH04)
- Bacillus subtilis (strain 168): pepA (O32106)
- Bacillus thuringiensis (strain Al Hakam): pepA (A0RKB5)
- Bacillus thuringiensis subsp. konkukian (strain 97-27): pepA (Q6HBY2)
- Bacillus velezensis (strain DSM 23117 / BGSC 10A6 / LMG 26770 / FZB42) (Bacillus amyloliquefaciens subsp. plantarum): pepA (A7Z8B5)
- Baumannia cicadellinicola subsp. Homalodisca coagulata: pepA (Q1LTH8)
- Bdellovibrio bacteriovorus (strain ATCC 15356 / DSM 50701 / NCIMB 9529 / HD100): pepA (Q6MH10)
- Blochmanniella floridana: pepA (Q7VQT0)
- Bordetella avium (strain 197N): pepA (Q2KWX0)
- Bordetella bronchiseptica (strain ATCC BAA-588 / NCTC 13252 / RB50) (Alcaligenes bronchisepticus): pepA (Q7WD42)
- Bordetella parapertussis (strain 12822 / ATCC BAA-587 / NCTC 13253): pepA (Q7W5K6)
- Bordetella pertussis (strain Tohama I / ATCC BAA-589 / NCTC 13251): pepA (Q7VW48)
- Bordetella petrii (strain ATCC BAA-461 / DSM 12804 / CCUG 43448 / CIP 107267 / Se-1111R): pepA (A9IIK3)
- Bos taurus (Bovine): LAP3 (P00727)
- Bradyrhizobium diazoefficiens (strain JCM 10833 / BCRC 13528 / IAM 13628 / NBRC 14792 / USDA 110): pepA (Q89MT4)
- Bradyrhizobium sp. (strain BTAi1 / ATCC BAA-1182): pepA (A5EIB4)
- Brucella anthropi (strain ATCC 49188 / DSM 6882 / CCUG 24695 / JCM 21032 / LMG 3331 / NBRC 15819 / NCTC 12168 / Alc 37) (Ochrobactrum anthropi): pepA (A6X259)
- Brucella melitensis biotype 1 (strain ATCC 23456 / CCUG 17765 / NCTC 10094 / 16M): pepA (Q8YG99)
- Brucella ovis (strain ATCC 25840 / 63/290 / NCTC 10512): pepA (A5VPM3)
- Brucella suis biovar 1 (strain 1330): pepA (Q8G1M4)
- Buchnera aphidicola subsp. Acyrthosiphon pisum (strain 5A): pepA (B8D9F2)
- Buchnera aphidicola subsp. Acyrthosiphon pisum (strain APS) (Acyrthosiphon pisum symbiotic bacterium): pepA (P57448)
- Buchnera aphidicola subsp. Acyrthosiphon pisum (strain Tuc7): pepA (B8D7Q4)
- Buchnera aphidicola subsp. Baizongia pistaciae (strain Bp): pepA (Q89AG2)
- Buchnera aphidicola subsp. Schizaphis graminum (strain Sg): pepA (Q8K9I0)
- Burkholderia ambifaria (strain ATCC BAA-244 / DSM 16087 / CCUG 44356 / LMG 19182 / AMMD) (Burkholderia cepacia (strain AMMD)): pepA (Q0BCQ2)
- Burkholderia ambifaria (strain MC40-6): pepA (B1YUW5)
- Burkholderia cenocepacia (strain ATCC BAA-245 / DSM 16553 / LMG 16656 / NCTC 13227 / J2315 / CF5610) (Burkholderia cepacia (strain J2315)): pepA (B4E8G9)
- Burkholderia cenocepacia (strain HI2424): pepA (A0K9N9)
- Burkholderia lata (strain ATCC 17760 / DSM 23089 / LMG 22485 / NCIMB 9086 / R18194 / 383): pepA (Q39DS5)
- Burkholderia mallei (strain ATCC 23344): pepA (Q62LH2)
- Burkholderia mallei (strain NCTC 10229): pepA (A2SAC2)
- Burkholderia mallei (strain NCTC 10247): pepA (A3MLR1)
- Burkholderia mallei (strain SAVP1): pepA (A1V5Z5)
- Burkholderia multivorans (strain ATCC 17616 / 249): pepA (A9AHG9)
- Burkholderia orbicola (strain AU 1054): pepA (Q1BUE7)
- Burkholderia orbicola (strain MC0-3): pepA (B1JWV2)
- Burkholderia pseudomallei (strain 1106a): pepA (A3NSI1)
- Burkholderia pseudomallei (strain 1710b): pepA (Q3JV16)
- Burkholderia pseudomallei (strain 668): pepA (A3N6U4)
- Burkholderia pseudomallei (strain K96243): pepA (Q63WC3)
- Burkholderia thailandensis (strain ATCC 700388 / DSM 13276 / CCUG 48851 / CIP 106301 / E264): pepA (Q2T0C0)
- Burkholderia vietnamiensis (strain G4 / LMG 22486) (Burkholderia cepacia (strain R1808)): pepA (A4JGZ2)
- Caenorhabditis elegans: lap-1 (P34629)
- Campylobacter jejuni subsp. jejuni serotype O:2 (strain ATCC 700819 / NCTC 11168): pepA (Q9PP04)
- Caulobacter vibrioides (strain ATCC 19089 / CIP 103742 / CB 15) (Caulobacter crescentus): pepA (Q9A7M9)
- Cenarchaeum symbiosum (strain A): pepA (A0RUA5)
- Cereibacter sphaeroides (strain ATCC 17025 / ATH 2.4.3) (Rhodobacter sphaeroides): pepA (A4WRK9)
- Chelativorans sp. (strain BNC1): pepA (Q11HH5)
- Chlamydia abortus (strain DSM 27085 / S26/3) (Chlamydophila abortus): pepA (Q5L681)
- Chlamydia caviae (strain ATCC VR-813 / DSM 19441 / 03DC25 / GPIC) (Chlamydophila caviae): pepA (Q823J9)
- Chlamydia felis (strain Fe/C-56) (Chlamydophila felis): pepA (Q254B9)
- Chlamydia muridarum (strain MoPn / Nigg): pepA (P38019)
- Chlamydia pneumoniae (Chlamydophila pneumoniae): pepA (Q9Z8F8)
- Chlamydia trachomatis serovar A (strain ATCC VR-571B / DSM 19440 / HAR-13): pepA (Q3KMX6)
- Chlamydia trachomatis serovar D (strain ATCC VR-885 / DSM 19411 / UW-3/Cx): pepA (O84049)
- Chlamydia trachomatis serovar L2 (strain ATCC VR-902B / DSM 19102 / 434/Bu): pepA (B0B9F3)
- Chlamydia trachomatis serovar L2b (strain UCH-1/proctitis): pepA (B0BB32)
- Chlorobaculum parvum (strain DSM 263 / NCIMB 8327) (Chlorobium vibrioforme subsp. thiosulfatophilum): pepA (B3QNM5)
- Chlorobaculum tepidum (strain ATCC 49652 / DSM 12025 / NBRC 103806 / TLS) (Chlorobium tepidum): pepA (Q8KD74)
- Chlorobium limicola (strain DSM 245 / NBRC 103803 / 6330): pepA (B3ED46)
- Chlorobium luteolum (strain DSM 273 / BCRC 81028 / 2530) (Pelodictyon luteolum): pepA (Q3B4B5)
- Chlorobium phaeobacteroides (strain DSM 266 / SMG 266 / 2430): pepA (A1BGN2)
- Chloroherpeton thalassium (strain ATCC 35110 / GB-78): pepA (B3QVE8)
- Chromobacterium violaceum (strain ATCC 12472 / DSM 30191 / JCM 1249 / CCUG 213 / NBRC 12614 / NCIMB 9131 / NCTC 9757 / MK): pepA (Q7NTY9)
- Chromohalobacter israelensis (strain ATCC BAA-138 / DSM 3043 / CIP 106854 / NCIMB 13768 / 1H11) (Chromohalobacter salexigens): pepA (Q1QTE5)
- Citrobacter koseri (strain ATCC BAA-895 / CDC 4225-83 / SGSC4696): pepA (A8AMA5)
- Clavibacter michiganensis subsp. michiganensis (strain NCPPB 382): pepA (A5CRI6)
- Clostridium perfringens (strain 13 / Type A): pepA (Q8XHI3)
- Clostridium perfringens (strain SM101 / Type A): pepA (Q0SQ50)
- Clostridium tetani (strain Massachusetts / E88): pepA (Q893F8)
- Colwellia psychrerythraea (strain 34H / ATCC BAA-681) (Vibrio psychroerythus): pepA (Q488M4)
- Corynebacterium diphtheriae (strain ATCC 700971 / NCTC 13129 / Biotype gravis): pepA (Q6NG90)
- Corynebacterium efficiens (strain DSM 44549 / YS-314 / AJ 12310 / JCM 11189 / NBRC 100395): pepA (Q8FNP8)
- Corynebacterium glutamicum (strain ATCC 13032 / DSM 20300 / JCM 1318 / BCRC 11384 / CCUG 27702 / LMG 3730 / NBRC 12168 / NCIMB 10025 / NRRL B-2784 / 534): pepA (Q8NNJ4)
- Crocosphaera subtropica (strain ATCC 51142 / BH68) (Cyanothece sp. (strain ATCC 51142)): pepA (B1WR01)
- Cupriavidus metallidurans (strain ATCC 43123 / DSM 2839 / NBRC 102507 / CH34) (Ralstonia metallidurans): pepA (Q1LJJ6)
- Cupriavidus necator (strain ATCC 17699 / DSM 428 / KCTC 22496 / NCIMB 10442 / H16 / Stanier 337) (Ralstonia eutropha): pepA (Q0K7F5)
- Cupriavidus pinatubonensis (strain JMP 134 / LMG 1197) (Cupriavidus necator (strain JMP 134)): pepA (Q46XT9)
- Cupriavidus taiwanensis (strain DSM 17343 / BCRC 17206 / CCUG 44338 / CIP 107171 / LMG 19424 / R1) (Ralstonia taiwanensis (strain LMG 19424)): pepA (B3R663)
- Cutibacterium acnes (strain DSM 16379 / KPA171202) (Propionibacterium acnes): pepA (Q6A9W5)
- Cyanothece sp. (strain PCC 7425 / ATCC 29141): pepA (B8HTK3)
- Dechloromonas aromatica (strain RCB): pepA (Q47BG9)
- Desulforapulum autotrophicum (strain ATCC 43914 / DSM 3382 / VKM B-1955 / HRM2) (Desulfobacterium autotrophicum): pepA (C0QC86)
- Desulfotalea psychrophila (strain LSv54 / DSM 12343): pepA (Q6AJZ3)
- Desulfovibrio desulfuricans (strain ATCC 27774 / DSM 6949 / MB): pepA (B8J457)
- Dictyostelium discoideum (Social amoeba): lap (Q5V9F0)
- Dinoroseobacter shibae (strain DSM 16493 / NCIMB 14021 / DFL 12): pepA (A8LI79)
- Drosophila melanogaster (Fruit fly): grsm (A0A0C4FEI8)
- Edwardsiella ictaluri (strain 93-146): pepA (C5BBY4)
- Ehrlichia ruminantium (strain Gardel): pepA (Q5FFZ5)
- Ehrlichia ruminantium (strain Welgevonden): pepA (Q5HAP2)
- Encephalitozoon cuniculi (strain GB-M1) (Microsporidian parasite): ECU10_1770i (Q8SQZ7)
- Enterobacter sp. (strain 638): pepA (A4WF25)
- Erwinia tasmaniensis (strain DSM 17950 / CFBP 7177 / CIP 109463 / NCPPB 4357 / Et1/99): pepA (B2VL42)
- Escherichia coli (strain 55989 / EAEC): pepA (B7LCX0)
- Escherichia coli (strain ATCC 8739 / DSM 1576 / NBRC 3972 / NCIMB 8545 / WDCM 00012 / Crooks): pepA (B1ISB1)
- Escherichia coli (strain K12 / DH10B): pepA (B1XEN9)
- Escherichia coli (strain K12 / MC4100 / BW2952): pepA (C4ZRD1)
- Escherichia coli (strain K12): pepA (P68767)
- Escherichia coli (strain SE11): pepA (B6I2H3)
- Escherichia coli (strain SMS-3-5 / SECEC): pepA (B1LRE5)
- Escherichia coli (strain UTI89 / UPEC): pepA (Q1R2Z4)
- Escherichia coli O127:H6 (strain E2348/69 / EPEC): pepA (B7UQR7)
- Escherichia coli O139:H28 (strain E24377A / ETEC): pepA (A7ZVE0)
- Escherichia coli O157:H7: pepA (P68768)
- Escherichia coli O157:H7 (strain EC4115 / EHEC): pepA (B5Z3L7)
- Escherichia coli O17:K52:H18 (strain UMN026 / ExPEC): pepA (B7NGJ2)
- Escherichia coli O1:K1 / APEC: pepA (A1AJG3)
- Escherichia coli O45:K1 (strain S88 / ExPEC): pepA (B7MLR5)
- Escherichia coli O6:H1 (strain CFT073 / ATCC 700928 / UPEC): pepA (P68766)
- Escherichia coli O6:K15:H31 (strain 536 / UPEC): pepA (Q0T9D1)
- Escherichia coli O7:K1 (strain IAI39 / ExPEC): pepA (B7NUH4)
- Escherichia coli O8 (strain IAI1): pepA (B7M9L9)
- Escherichia coli O81 (strain ED1a): pepA (B7MSZ3)
- Escherichia coli O9:H4 (strain HS): pepA (A8A816)
- Escherichia fergusonii (strain ATCC 35469 / DSM 13698 / CCUG 18766 / IAM 14443 / JCM 21226 / LMG 7866 / NBRC 102419 / NCTC 12128 / CDC 0568-73): pepA (B7LMT2)
- Exiguobacterium artemiae (strain DSM 17290 / CCUG 55495 / CIP 109462 / JCM 13490 / 255-15) (Exiguobacterium sibiricum): pepA (B1YKV4)
- Fusobacterium nucleatum subsp. nucleatum (strain ATCC 25586 / DSM 15643 / BCRC 10681 / CIP 101130 / JCM 8532 / KCTC 2640 / LMG 13131 / VPI 4355): pepA (Q8RHT8)
- Geobacillus sp. (strain WCH70): pepA (C5D720)
- Geobacillus thermodenitrificans (strain NG80-2): pepA (A4ISE0)
- Geobacter sp. (strain M21): pepA (C6E543)
- Geobacter sulfurreducens (strain ATCC 51573 / DSM 12127 / PCA): pepA (Q74GB4)
- Geotalea uraniireducens (strain Rf4) (Geobacter uraniireducens): pepA (A5G9C7)
- Gillisella ampelina (strain ATCC BAA-846 / DSM 112012 / S4) (Agrobacterium vitis): pepA (B9JUW1)
- Glaesserella parasuis serovar 5 (strain SH0165) (Haemophilus parasuis): pepA (B8F6N9)
- Gloeobacter violaceus (strain ATCC 29082 / PCC 7421): pepA (Q7NHC6)
- Gloeothece citriformis (strain PCC 7424) (Cyanothece sp. (strain PCC 7424)): pepA (B7KCB0)
- Gluconobacter oxydans (strain 621H) (Gluconobacter suboxydans): pepA (Q5FU70)
- Haemophilus ducreyi (strain 35000HP / ATCC 700724): pepA (Q7VNH9)
- Haemophilus influenzae (strain 86-028NP): pepA (Q4QJN7)
- Haemophilus influenzae (strain ATCC 51907 / DSM 11121 / KW20 / Rd): pepA (P45334)
- Haemophilus influenzae (strain PittEE): pepA (A5UBH1)
- Haemophilus influenzae (strain PittGG): pepA (A5UFE2)
- Hahella chejuensis (strain KCTC 2396): pepA (Q2SKR0)
- Halorhodospira halophila (strain DSM 244 / SL1) (Ectothiorhodospira halophila (strain DSM 244 / SL1)): pepA (A1WUV1)
- Hamiltonella defensa subsp. Acyrthosiphon pisum (strain 5AT): pepA (C4K346)
- Helicobacter acinonychis (strain Sheeba): pepA (Q17W06)
- Helicobacter hepaticus (strain ATCC 51449 / 3B1): pepA (Q7VGF0)
- Helicobacter pylori (strain ATCC 700392 / 26695) (Campylobacter pylori): pepA (O25294)
- Helicobacter pylori (strain DSM 105292 / G27): pepA (B5Z6U1)
- Helicobacter pylori (strain HPAG1): pepA (Q1CTV6)
- Helicobacter pylori (strain J99 / ATCC 700824) (Campylobacter pylori J99): pepA (Q9ZLR1)
- Helicobacter pylori (strain P12): pepA (B6JLF2)
- Helicobacter pylori (strain Shi470): pepA (B2UTQ8)
- Herminiimonas arsenicoxydans: pepA (A4G7P5)
- Histophilus somni (strain 129Pt) (Haemophilus somnus): pepA (Q0I236)
- Histophilus somni (strain 2336) (Haemophilus somnus): pepA (B0UVX4)
- Homo sapiens (Human): LAP3 (P28838)
- Hydrogenovibrio crunogenus (strain DSM 25203 / XCL-2) (Thiomicrospira crunogena): pepA (Q31ET3)
- Idiomarina loihiensis (strain ATCC BAA-735 / DSM 15497 / L2-TR): pepA (Q5QY05)
- Janthinobacterium sp. (strain Marseille) (Minibacterium massiliensis): pepA (A6T0V4)
- Klebsiella pneumoniae subsp. pneumoniae (strain ATCC 700721 / MGH 78578): pepA (A6THI2)
- Klebsiella variicola (strain 342) (Klebsiella pneumoniae): pepA (B5Y2T8)
- Koribacter versatilis (strain Ellin345): pepA (Q1IPU7)
- Legionella pneumophila (strain Corby): pepA (A5IAU5)
- Legionella pneumophila (strain Lens): pepA (Q5WTG8)
- Legionella pneumophila (strain Paris): pepA (Q5X1Q9)
- Leifsonia xyli subsp. xyli (strain CTCB07): pepA (Q6AFG2)
- Leptospira interrogans serogroup Icterohaemorrhagiae serovar Lai (strain 56601): pepA (Q8F0Q1)
- Leptospira interrogans serogroup Icterohaemorrhagiae serovar copenhageni (strain Fiocruz L1-130): pepA (Q72UC6)
- Mannheimia succiniciproducens (strain KCTC 0769BP / MBEL55E): pepA (Q65SA3)
- Mesocricetus auratus (Golden hamster): LAP3 (P86249)
- Mesorhizobium japonicum (strain LMG 29417 / CECT 9101 / MAFF 303099) (Mesorhizobium loti (strain MAFF 303099)): pepA (Q984S1)
- Metamycoplasma salivarium (Mycoplasma salivarium): pepA (P47707)
- Methylibium petroleiphilum (strain ATCC BAA-1232 / LMG 22953 / PM1): pepA (A2SH61)
- Methylobacillus flagellatus (strain ATCC 51484 / DSM 6875 / VKM B-1610 / KT): pepA (Q1H4U4)
- Methylobacterium radiotolerans (strain ATCC 27329 / DSM 1819 / JCM 2831 / NBRC 15690 / NCIMB 10815 / 0-1): pepA (B1LVC3)
- Methylococcus capsulatus (strain ATCC 33009 / NCIMB 11132 / Bath): pepA (Q606B9)
- Methylorubrum extorquens (strain CM4 / NCIMB 13688) (Methylobacterium extorquens): pepA (B7KYK4)
- Methylorubrum extorquens (strain PA1) (Methylobacterium extorquens): pepA (A9VXD6)
- Methylorubrum populi (strain ATCC BAA-705 / NCIMB 13946 / BJ001) (Methylobacterium populi): pepA (B1ZAK8)
- Micrococcus luteus (strain ATCC 4698 / DSM 20030 / JCM 1464 / CCM 169 / CCUG 5858 / IAM 1056 / NBRC 3333 / NCIMB 9278 / NCTC 2665 / VKM Ac-2230) (Micrococcus lysodeikticus): pepA (C5CCM4)
- Microcystis aeruginosa (strain NIES-843 / IAM M-2473): pepA (B0JL23)
- Mus musculus (Mouse): Lap3 (Q9CPY7)
- Mycobacterium bovis (strain ATCC BAA-935 / AF2122/97): pepA (Q7VEN5)
- Mycobacterium bovis (strain BCG / Pasteur 1173P2): pepA (A1KKQ5)
- Mycobacterium bovis (strain BCG / Tokyo 172 / ATCC 35737 / TMC 1019): pepA (C1AQC8)
- Mycobacterium leprae (strain TN): pepA (O32956)
- Mycobacterium marinum (strain ATCC BAA-535 / M): pepA (B2HGY2)
- Mycobacterium sp. (strain JLS): pepA (A3Q1S2)
- Mycobacterium sp. (strain KMS): pepA (A1UIA8)
- Mycobacterium sp. (strain MCS): pepA (Q1B6R7)
- Mycobacterium tuberculosis (strain ATCC 25177 / H37Ra): pepA (A5U4P1)
- Mycobacterium tuberculosis (strain ATCC 25618 / H37Rv): pepA (P9WHT3), lpqL (P96264)
- Mycobacterium tuberculosis (strain CDC 1551 / Oshkosh): pepA (P9WHT2)
- Mycobacterium ulcerans (strain Agy99): pepA (A0PTP9)
- Mycolicibacterium paratuberculosis (strain ATCC BAA-968 / K-10) (Mycobacterium paratuberculosis): pepA (Q73YK2)
- Mycoplasmoides genitalium (strain ATCC 33530 / DSM 19775 / NCTC 10195 / G37) (Mycoplasma genitalium): pepA (P47631)
- Mycoplasmoides pneumoniae (strain ATCC 29342 / M129 / Subtype 1) (Mycoplasma pneumoniae): pepA (P75206)
- Neisseria meningitidis serogroup A / serotype 4A (strain DSM 15465 / Z2491): pepA (Q9JTI8)
- Nitratidesulfovibrio vulgaris (strain ATCC 29579 / DSM 644 / CCUG 34227 / NCIMB 8303 / VKM B-1760 / Hildenborough) (Desulfovibrio vulgaris): pepA (Q72F03)
- Nitrobacter hamburgensis (strain DSM 10229 / NCIMB 13809 / X14): pepA (Q1QKW6)
- Nitrobacter winogradskyi (strain ATCC 25391 / DSM 10237 / CIP 104748 / NCIMB 11846 / Nb-255): pepA (Q3SS04)
- Nitrosococcus oceani (strain ATCC 19707 / BCRC 17464 / JCM 30415 / NCIMB 11848 / C-107): pepA (Q3JEC8)
- Nitrosomonas europaea (strain ATCC 19718 / CIP 103999 / KCTC 2705 / NBRC 14298): pepA (Q82X54)
- Nitrosomonas eutropha (strain DSM 101675 / C91 / Nm57): pepA (Q0AIF5)
- Nitrosospira multiformis (strain ATCC 25196 / NCIMB 11849 / C 71): pepA (Q2YB18)
- Nocardia farcinica (strain IFM 10152): pepA (Q5YZ53)
- Nostoc punctiforme (strain ATCC 29133 / PCC 73102): pepA (B2J3G8)
- Nostoc sp. (strain PCC 7120 / SAG 25.82 / UTEX 2576): pepA (Q8Z064)
- Oleidesulfovibrio alaskensis (strain ATCC BAA-1058 / DSM 17464 / G20) (Desulfovibrio alaskensis): pepA (Q315M7)
- Oryza sativa subsp. japonica (Rice): Os12g0434400 (Q2QSB9), Os02g0794700 (Q6K669)
- Paraburkholderia phymatum (strain DSM 17167 / CIP 108236 / LMG 21445 / STM815) (Burkholderia phymatum): pepA (B2JET5)
- Paraburkholderia phytofirmans (strain DSM 17436 / LMG 22146 / PsJN) (Burkholderia phytofirmans): pepA (B2T146)
- Paraburkholderia xenovorans (strain LB400): pepA (Q143Y9)
- Parasynechococcus marenigrum (strain WH8102): pepA (Q7U8Q1)
- Pasteurella multocida (strain Pm70): pepA (P57823)
- Pectobacterium atrosepticum (strain SCRI 1043 / ATCC BAA-672) (Erwinia carotovora subsp. atroseptica): pepA (Q6DA52)
- Pectobacterium carotovorum subsp. carotovorum (strain PC1): pepA (C6DJN2)
- Persephonella marina (strain DSM 14350 / EX-H1): pepA (C0QSL9)
- Photobacterium profundum (strain SS9): pepA (Q6LUW0)
- Photorhabdus laumondii subsp. laumondii (strain DSM 15139 / CIP 105565 / TT01) (Photorhabdus luminescens subsp. laumondii): pepA (Q7MZ27)
- Phytoplasma australiense: pepA (B1V932)
- Phytoplasma mali (strain AT): pepA (B3R0N4)
- Picosynechococcus sp. (strain ATCC 27264 / PCC 7002 / PR-6) (Agmenellum quadruplicatum): pepA (B1XK83)
- Plasmodium falciparum (isolate 3D7): LAP (Q8IL11)
- Plasmodium vivax (strain Salvador I): LAP (A5K3U9)
- Polaromonas naphthalenivorans (strain CJ2): pepA (A1VP99)
- Polaromonas sp. (strain JS666 / ATCC BAA-500): pepA (Q12AW5)
- Prochlorococcus marinus (strain AS9601): pepA (A2BSQ4)
- Prochlorococcus marinus (strain MIT 9211): pepA (A9BBV5)
- Prochlorococcus marinus (strain MIT 9215): pepA (A8G6E3)
- Prochlorococcus marinus (strain MIT 9301): pepA (A3PEG6)
- Prochlorococcus marinus (strain MIT 9312): pepA (Q319F5)
- Prochlorococcus marinus (strain MIT 9313): pepA (Q7V5X8)
- Prochlorococcus marinus (strain SARG / CCMP1375 / SS120): pepA (Q7VAP4)
- Prochlorococcus marinus subsp. pastoris (strain CCMP1986 / NIES-2087 / MED4): pepA (Q7V0D4)
- Proteus mirabilis (strain HI4320): pepA (B4F2N1)
- Protochlamydia amoebophila (strain UWE25): pepA (Q6MC72)
- Pseudoalteromonas atlantica (strain T6c / ATCC BAA-1087): pepA (Q15PX4)
- Pseudomonas aeruginosa (strain ATCC 15692 / DSM 22644 / CIP 104116 / JCM 14847 / LMG 12228 / 1C / PRS 101 / PAO1): pepA (O68822), lap (Q9HZQ8)
- Pseudomonas aeruginosa (strain LESB58): pepA (B7UVT6)
- Pseudomonas aeruginosa (strain UCBPP-PA14): pepA (Q02RY8), lap (Q02PA2)
- Pseudomonas entomophila (strain DSM 28517 / CCUG 61470 / CECT 7985 / L48): pepA (Q1I5F9)
- Pseudomonas fluorescens (strain Pf0-1): pepA (Q3KHM4)
- Pseudomonas fluorescens (strain SBW25): pepA (C3K6G5)
- Pseudomonas paraeruginosa (strain DSM 24068 / PA7) (Pseudomonas aeruginosa (strain PA7)): pepA (A6V0T2)
- Pseudomonas putida (Arthrobacter siderocapsulatus): pepA (O86436)
- Pseudomonas putida (strain ATCC 47054 / DSM 6125 / CFBP 8728 / NCIMB 11950 / KT2440): pepA (Q88P73)
- Pseudomonas putida (strain ATCC 700007 / DSM 6899 / JCM 31910 / BCRC 17059 / LMG 24140 / F1): pepA (A5VZ69)
- Pseudomonas putida (strain GB-1): pepA (B0KQK8)
- Pseudomonas putida (strain W619): pepA (B1JBA9)
- Pseudomonas syringae pv. syringae (strain B728a): pepA (Q4ZXH7)
- Pseudomonas syringae pv. tomato (strain ATCC BAA-871 / DC3000): pepA (Q887M0)
- Psychromonas ingrahamii (strain DSM 17664 / CCUG 51855 / 37): pepA (A1SRZ1)
- Ralstonia nicotianae (strain ATCC BAA-1114 / GMI1000) (Ralstonia solanacearum): pepA (Q8XWQ8)
- Ralstonia pickettii (strain 12J): pepA (B2UAK8)
- Rattus norvegicus (Rat): Lap3 (Q68FS4)
- Rhizobium etli (strain ATCC 51251 / DSM 11541 / JCM 21823 / NBRC 15573 / CFN 42): pepA (Q2KA77)
- Rhizobium etli (strain CIAT 652): pepA (B3PUV3)
- Rhizobium johnstonii (strain DSM 114642 / LMG 32736 / 3841) (Rhizobium leguminosarum bv. viciae): pepA (Q1MIZ4)
- Rhizobium leguminosarum bv. trifolii (strain WSM2304): pepA (B5ZWY7)
- Rhizobium meliloti (strain 1021) (Ensifer meliloti) (Sinorhizobium meliloti): pepA (Q92QY7)
- Rhizobium rhizogenes (strain K84 / ATCC BAA-868) (Agrobacterium radiobacter): pepA (B9JCD8)
- Rhodococcus erythropolis (strain PR4 / NBRC 100887): pepA (C1A138)
- Rhodococcus jostii (strain RHA1): pepA (Q0SHL0)
- Rhodococcus opacus (strain B4): pepA (C1AUB5)
- Rhodopirellula baltica (strain DSM 10527 / NCIMB 13988 / SH1): pepA (Q7UJ62)
- Rhodopseudomonas palustris (strain ATCC BAA-98 / CGA009): pepA (Q6N5B9)
- Rhodopseudomonas palustris (strain BisA53): pepA (Q07LG0)
- Rhodopseudomonas palustris (strain BisB18): pepA (Q215R8)
- Rhodopseudomonas palustris (strain BisB5): pepA (Q135P8)
- Rhodopseudomonas palustris (strain HaA2): pepA (Q2IX74)
- Rhodopseudomonas palustris (strain TIE-1): pepA (B3Q9R8)
- Rickettsia africae (strain ESF-5): pepA (C3PMI0)
- Rickettsia bellii (strain OSU 85-389): pepA (A8GXC3)
- Rickettsia bellii (strain RML369-C): pepA (Q1RJN2)
- Rickettsia canadensis (strain McKiel): pepA (A8EXL1)
- Rickettsia conorii (strain ATCC VR-613 / Malish 7): pepA (Q92J85)
- Rickettsia felis (strain ATCC VR-1525 / URRWXCal2) (Rickettsia azadi): pepA (Q4UKD7)
- Rickettsia massiliae (strain Mtu5): pepA (A8F0Q0)
- Rickettsia peacockii (strain Rustic): pepA (C4K1N6)
- Rickettsia prowazekii (strain Madrid E): pepA (P27888)
- Rickettsia rickettsii (strain Iowa): pepA (B0BWB2)
- Rickettsia rickettsii (strain Sheila Smith): pepA (A8GQW7)
- Rickettsia typhi (strain ATCC VR-144 / Wilmington): pepA (Q68XM6)
- Rippkaea orientalis (strain PCC 8801 / RF-1) (Cyanothece sp. (strain PCC 8801)): pepA (B7K4A4)
- Roseiflexus castenholzii (strain DSM 13941 / HLO8): pepA (A7NG41)
- Saccharolobus solfataricus (strain ATCC 35092 / DSM 1617 / JCM 11322 / P2) (Sulfolobus solfataricus): ape2 (P95928)
- Saccharophagus degradans (strain 2-40 / ATCC 43961 / DSM 17024): pepA (Q21KZ5)
- Salmonella agona (strain SL483): pepA (B5F465)
- Salmonella arizonae (strain ATCC BAA-731 / CDC346-86 / RSK2980): pepA (A9MET9)
- Salmonella choleraesuis (strain SC-B67): pepA (Q57GC3)
- Salmonella dublin (strain CT_02021853): pepA (B5FSH0)
- Salmonella enteritidis PT4 (strain P125109): pepA (B5R1K2)
- Salmonella gallinarum (strain 287/91 / NCTC 13346): pepA (B5R9L5)
- Salmonella heidelberg (strain SL476): pepA (B4TG58)
- Salmonella newport (strain SL254): pepA (B4T3M4)
- Salmonella paratyphi A (strain AKU_12601): pepA (B5BKS6)
- Salmonella paratyphi A (strain ATCC 9150 / SARB42): pepA (Q5PJD4)
- Salmonella paratyphi B (strain ATCC BAA-1250 / SPB7): pepA (A9N680)
- Salmonella paratyphi C (strain RKS4594): pepA (C0Q7D6)
- Salmonella schwarzengrund (strain CVM19633): pepA (B4TTA0)
- Salmonella typhi: pepA (Q8Z116)
- Salmonella typhimurium (strain LT2 / SGSC1412 / ATCC 700720): pepA (Q8ZK29)
- Serratia proteamaculans (strain 568): pepA (A8G978)
- Shewanella denitrificans (strain OS217 / ATCC BAA-1090 / DSM 15013): pepA (Q12QW7)
- Shewanella frigidimarina (strain NCIMB 400): pepA (Q086N8)
- Shewanella loihica (strain ATCC BAA-1088 / PV-4): pepA (A3QBG2)
- Shewanella oneidensis (strain ATCC 700550 / JCM 31522 / CIP 106686 / LMG 19005 / NCIMB 14063 / MR-1): pepA1 (Q8EI85), pepA2 (Q8EH62)
- Shewanella piezotolerans (strain WP3 / JCM 13877): pepA (B8CU18)
- Shewanella sediminis (strain HAW-EB3): pepA (A8FS02)
- Shigella boydii serotype 18 (strain CDC 3083-94 / BS512): pepA (B2TYY4)
- Shigella boydii serotype 4 (strain Sb227): pepA (Q31TK2)
- Shigella dysenteriae serotype 1 (strain Sd197): pepA (Q328S1)
- Shigella flexneri: pepA (Q83P64)
- Shigella flexneri serotype 5b (strain 8401): pepA (Q0SXK0)
- Shigella sonnei (strain Ss046): pepA (Q3YU89)
- Sinorhizobium fredii (strain NBRC 101917 / NGR234): pepA (C3M9C8)
- Sinorhizobium medicae (strain WSM419) (Ensifer medicae): pepA (A6U7J2)
- Sodalis glossinidius (strain morsitans): pepA (Q2NR41)
- Solanum lycopersicum (Tomato) (Lycopersicon esculentum): LAPA1 (Q10712), LAPA2 (O24022), LapN (Q42876)
- Solanum tuberosum (Potato): LAP (P31427)
- Solibacter usitatus (strain Ellin6076): pepA (Q029J4)
- Staphylococcus carnosus (strain TM300): pepA (B9DIX2)
- Stenotrophomonas maltophilia (strain K279a): pepA (B2FMS4)
- Stenotrophomonas maltophilia (strain R551-3): pepA (B4SJ73)
- Streptomyces avermitilis (strain ATCC 31267 / DSM 46492 / JCM 5070 / NBRC 14893 / NCIMB 12804 / NRRL 8165 / MA-4680): pepA (Q82AN2)
- Streptomyces coelicolor (strain ATCC BAA-471 / A3(2) / M145): pepA (Q9S2Q7)
- Streptomyces griseus subsp. griseus (strain JCM 4626 / CBS 651.72 / NBRC 13350 / KCC S-0626 / ISP 5235): pepA (B1VZN5)
- Stutzerimonas stutzeri (strain A1501) (Pseudomonas stutzeri): pepA (A4VNZ7)
- Sulfurihydrogenibium sp. (strain YO3AOP1): pepA (B2V6F5)
- Sus scrofa (Pig): LAP3 (P28839)
- Symbiobacterium thermophilum (strain DSM 24528 / JCM 14929 / IAM 14863 / T): pepA (Q67NI4)
- Synechococcus elongatus (strain ATCC 33912 / PCC 7942 / FACHB-805) (Anacystis nidulans R2): pepA (O06865)
- Synechococcus sp. (strain ATCC 27144 / PCC 6301 / SAUG 1402/1) (Anacystis nidulans): pepA (Q5N569)
- Synechococcus sp. (strain CC9311): pepA (Q0I816)
- Synechococcus sp. (strain CC9605): pepA (Q3AHT4)
- Synechococcus sp. (strain CC9902): pepA (Q3AZE8)
- Synechococcus sp. (strain JA-2-3B'a(2-13)) (Cyanobacteria bacterium Yellowstone B-Prime): pepA (Q2JKL5)
- Synechococcus sp. (strain JA-3-3Ab) (Cyanobacteria bacterium Yellowstone A-Prime): pepA (Q2JRU4)
- Synechococcus sp. (strain RCC307): pepA (A5GV03)
- Synechococcus sp. (strain WH7803): pepA (A5GN62)
- Synechocystis sp. (strain ATCC 27184 / PCC 6803 / Kazusa): pepA (P73971)
- Syntrophobacter fumaroxidans (strain DSM 10017 / MPOB): pepA (A0LK12)
- Syntrophotalea carbinolica (strain DSM 2380 / NBRC 103641 / GraBd1) (Pelobacter carbinolicus): pepA (Q3A831)
- Teredinibacter turnerae (strain ATCC 39867 / T7901): pepA (C5BMG6)
- Thermosynechococcus vestitus (strain NIES-2133 / IAM M-273 / BP-1): pepA (Q8DI46)
- Thioalkalivibrio sulfidiphilus (strain HL-EbGR7): pepA (B8GTX6)
- Tolumonas auensis (strain DSM 9187 / NBRC 110442 / TA 4): pepA (C4LA51)
- Treponema denticola (strain ATCC 35405 / DSM 14222 / CIP 103919 / JCM 8153 / KCTC 15104): pepA (Q73QZ3)
- Trichodesmium erythraeum (strain IMS101): pepA (Q11A96)
- Trichormus variabilis (strain ATCC 29413 / PCC 7937) (Anabaena variabilis): pepA (Q3M9J6)
- Tropheryma whipplei (strain TW08/27) (Whipple's bacillus): pepA (Q83I32)
- Tropheryma whipplei (strain Twist) (Whipple's bacillus): pepA (Q83G32)
- Variovorax paradoxus (strain S110): pepA (C5CLU5)
- Verminephrobacter eiseniae (strain EF01-2): pepA (A1WSK3)
- Vesicomyosocius okutanii subsp. Calyptogena okutanii (strain HA): pepA (A5CXK2)
- Vibrio campbellii (strain ATCC BAA-1116): pepA (A7MSE5)
- Vibrio cholerae serotype O1 (strain ATCC 39315 / El Tor Inaba N16961): pepA (P0C6E1)
- Vibrio cholerae serotype O1 (strain ATCC 39541 / Classical Ogawa 395 / O395): pepA (A5F5D8)
- Vibrio cholerae serotype O1 (strain M66-2): pepA (C3LR42)
- Vibrio parahaemolyticus serotype O3:K6 (strain RIMD 2210633): pepA (Q87LG8)
- Vibrio vulnificus (strain CMCP6): pepA (Q8DCE5)
- Vibrio vulnificus (strain YJ016): pepA (Q7MHG4)
- Wigglesworthia glossinidia brevipalpis: pepA (Q8D295)
- Wolbachia pipientis wMel: pepA (Q73IU2)
- Wolinella succinogenes (strain ATCC 29543 / DSM 1740 / CCUG 13145 / JCM 31913 / LMG 7466 / NCTC 11488 / FDC 602W) (Vibrio succinogenes): pepA (Q7M8W6)
- Xanthobacter versatilis: pepA (A7IFB7)
- Xanthomonas campestris pv. campestris (strain 8004): pepA (Q4UQP6)
- Xanthomonas campestris pv. campestris (strain ATCC 33913 / DSM 3586 / NCPPB 528 / LMG 568 / P 25): pepA (Q8PCR4)
- Xanthomonas campestris pv. campestris (strain B100): pepA (B0RVI0)
- Xanthomonas citri pv. citri (strain 306): pepA (Q8PGR0)
- Xanthomonas euvesicatoria pv. vesicatoria (strain 85-10) (Xanthomonas campestris pv. vesicatoria): pepA (Q3BPA1)
- Xanthomonas oryzae pv. oryzae (strain KACC10331 / KXO85): pepA (Q5H4N2)
- Xanthomonas oryzae pv. oryzae (strain MAFF 311018): pepA (Q2P7G2)
- Xanthomonas oryzae pv. oryzae (strain PXO99A): pepA (B2SPE7)
- Xenopus tropicalis (Western clawed frog) (Silurana tropicalis): lap3 (Q5XGB9)
- Xylella fastidiosa (strain 9a5c): pepA (Q9PH08)
- Xylella fastidiosa (strain M12): pepA (B0U1L5)
- Xylella fastidiosa (strain M23): pepA (B2I6L3)
- Xylella fastidiosa (strain Temecula1 / ATCC 700964): pepA (Q87F32)
- Yersinia enterocolitica serotype O:8 / biotype 1B (strain NCTC 13174 / 8081): pepA (A1JJ31)
- Yersinia pestis: pepA (Q8ZBH3)
- Yersinia pestis (strain Pestoides F): pepA (A4TQP6)
- Yersinia pestis bv. Antiqua (strain Angola): pepA (A9R5F5)
- Yersinia pestis bv. Antiqua (strain Antiqua): pepA (Q1C3R8)
- Yersinia pestis bv. Antiqua (strain Nepal516): pepA (Q1CM01)
- Yersinia pseudotuberculosis serotype I (strain IP32953): pepA (Q66F09)
- Yersinia pseudotuberculosis serotype IB (strain PB1/+): pepA (B2K3E9)
- Yersinia pseudotuberculosis serotype O:1b (strain IP 31758): pepA (A7FML9)
- Yersinia pseudotuberculosis serotype O:3 (strain YPIII): pepA (B1JLS9)

This is EC 3.4.11.1, leucyl aminopeptidase.
Other names: cytosol aminopeptidase; leucine aminopeptidase; peptidase S
Class: Hydrolases (EC 3.-.-.-) > Acting on peptide bonds (peptidases) (EC 3.4.-.-) > Aminopeptidases (EC 3.4.11.-)
Comments:
- Is activated by heavy metal ions.
- Belongs to peptidase family M17.
- Formerly EC 3.4.1.1.
